A KEGG ortholog group

Pathways
* Oxidative phosphorylation (map00190)
* Metabolic pathways (map01100)
* Thermogenesis (map04714)
* Retrograde endocannabinoid signaling (map04723)
* Non-alcoholic fatty liver disease (map04932)
* Alzheimer disease (map05010)
* Parkinson disease (map05012)
* Amyotrophic lateral sclerosis (map05014)
* Huntington disease (map05016)
* Prion disease (map05020)
* Pathways of neurodegeneration - multiple diseases (map05022)
* Chemical carcinogenesis - reactive oxygen species (map05208)
* Diabetic cardiomyopathy (map05415)

Modules
* NADH dehydrogenase (ubiquinone) Fe-S protein/flavoprotein complex, mitochondria (M00143)

Diseases
* Mitochondrial complex I deficiency (H00473)

The ortholog described above: NADH dehydrogenase (ubiquinone) Fe-S protein 4
KEGG ortholog K03937
Symbol: NDUFS4

Genes in model organisms
* Homo sapiens (human): NDUFS4
* Mus musculus (house mouse): Ndufs4
* Drosophila melanogaster (fruit fly): ND-18
* Caenorhabditis elegans (nematode): lpd-5
* Arabidopsis thaliana (thale cress): FRO1
* Rattus norvegicus (rat): Ndufs4
* Danio rerio (zebrafish): ndufs4
* Oryza sativa japonica (Japanese rice): 4343746

Cross-references
* TC: 3.D.1.6

References
* van den Heuvel L et al. Demonstration of a new pathogenic mutation in human complex I deficiency: a 5-bp duplication in the nuclear gene encoding the 18-kD (AQDQ) subunit. Am J Hum Genet 62:262-8 (1998) PMID:9463323
